Set: PHLOEM
Organism: Arabidopsis thaliana
Source: PlantGSEA
PO:0005417 phloem
Collection: other

Genes (78):
- ABCB11 (P-glycoprotein 11)
- ABCB15 (ABC transporter family protein)
- ALDH11A3 (aldehyde dehydrogenase 11A3)
- ALS3 (aluminum sensitive 3)
- AT1G03220 (Eukaryotic aspartyl protease family protein)
- AT1G33600 (Leucine-rich repeat (LRR) family protein)
- AT1G33610 (Leucine-rich repeat (LRR) family protein)
- AT1G78850 (D-mannose binding lectin protein with Apple-like carbohydrate-binding domain-containing protein)
- AT2G03500 (Homeodomain-like superfamily protein)
- AT2G28810 (Dof-type zinc finger DNA-binding family protein)
- AT3G43430 (RING/U-box superfamily protein)
- BZIP9 (basic leucine zipper 9)
- CalS7 (glucan synthase-like 7)
- CAT3 (catalase 3)
- CCH (copper chaperone)
- CLV1 (Leucine-rich receptor-like protein kinase family protein)
- CPC (Homeodomain-like superfamily protein)
- DAG1 (Dof-type zinc finger DNA-binding family protein)
- DAR2 (DA1-related protein 2)
- DELTA-TIP (delta tonoplast integral protein)
- DHAR1 (dehydroascorbate reductase)
- FTIP1 (C2 calcium/lipid-binding plant phosphoribosyltransferase family protein)
- GATL10 (galacturonosyltransferase-like 10)
- GATL3 (galacturonosyltransferase-like 3)
- GATL6 (galacturonosyltransferase 6)
- GATL7 (galacturonosyltransferase-like 7)
- GER3 (germin 3)
- GGT1 (glutamate:glyoxylate aminotransferase)
- GSTF10 (glutathione S-transferase PHI 10)
- GSTF2 (glutathione S-transferase PHI 2)
- GSTF3 (glutathione S-transferase F3)
- GSTF9 (glutathione S-transferase PHI 9)
- GSTU19 (glutathione S-transferase TAU 19)
- GUT1 (Exostosin family protein)
- HCA2 (Dof-type zinc finger DNA-binding family protein)
- HKT1 (high-affinity K+ transporter 1)
- HOG1 (S-adenosyl-L-homocysteine hydrolase)
- INT4 (inositol transporter 4)
- ISI1 (binding protein)
- KAN (Homeodomain-like superfamily protein)
- KNAT4 (homeobox protein knotted-1-like 4)
- KT2/3 (potassium transport 2/3)
- LGT9 (Nucleotide-diphospho-sugar transferases superfamily protein)
- LOS2 (Enolase)
- mtLPD1 (mitochondrial lipoamide dehydrogenase 1)
- mtLPD2 (lipoamide dehydrogenase 2)
- MYR1 (myb-related protein 1)
- MYR2 (Homeodomain-like superfamily protein)
- NAC082 (NAC domain containing protein 82)
- NIP6;1 (NOD26-like intrinsic protein 6;1)
- NRT1.7 (nitrate transporter 1.7)
- OBP2 (Dof-type zinc finger DNA-binding family protein)
- PGR5 (proton gradient regulation 5)
- PP2-A1 (phloem protein 2-A1)
- PP2-A2 (lectin-like protein)
- PROT1 (proline transporter 1)
- PTR1 (peptide transporter 1)
- QUA1 (Nucleotide-diphospho-sugar transferases superfamily protein)
- ROC3 (rotamase CYP 3)
- SAHH2 (S-adenosyl-l-homocysteine (SAH) hydrolase 2)
- sks5 (SKU5 similar 5)
- SKS6 (SKU5-similar 6)
- SUC2 (sucrose-proton symporter 2)
- SUT4 (sucrose transporter 4)
- SWEET11 (Nodulin MtN3 family protein)
- SWEET12 (bidirectional sugar transporter SWEET12-like protein)
- TGG1 (thioglucoside glucohydrolase 1)
- TGG2 (glucoside glucohydrolase 2)
- TMO6 (TARGET OF MONOPTEROS 6)
- TPX1 (thioredoxin-dependent peroxidase 1)
- TSF (PEBP (phosphatidylethanolamine-binding protein) family protein)
- UBC30 (ubiquitin-conjugating enzyme 30)
- UGP1 (UDP-GLUCOSE PYROPHOSPHORYLASE 1)
- UGP2 (UDP-glucose pyrophosphorylase 2)
- VOZ1 (vascular plant one zinc finger protein)
- WNK8 (with no lysine (K) kinase 8)
- WRKY18 (WRKY DNA-binding protein 18)
- WRKY27 (WRKY DNA-binding protein 27)
